# Tocopherol and vitamin A
KEGG drug D04805
Also called: Juvela (TN)

Properties
* Component: Tocopherol, Vitamin A

Efficacy
* Supplement (vitamin A, D)

Classification
* Therapeutic category of drugs in Japan > 2  Agents affecting individual organs > 26  Epidermides > 264  Analgesics, anti-itchings, astringents, anti-inflammatory agents > 2649  Others

Comment
* Therapeutic category: 2649
* Product: D04805<JP>

Cross-references
* PubChem: 17398174
